One subsystem of Recon 2, a genome-scale metabolic model of Homo sapiens, version 2.04: 27 reactions and 6 genes.

1. heparan sulfate proteoglycan protease, lysosome (endosome)
   H2O + heparan sulfate proteoglycan → protein-linked serine residue (glycosaminoglycan attachment site) + heparan sulfate, free chain  (lysosome)
   Evidence: PMID 12782143, 8993162
   Note: Note that this reaction occurs in the endosome during endocytosis, but has been compartmentalized as lysosomal. NCD

2. N-acetylglucosamine-6-sulfatase, lysosomal, EC 3.1.6.14
   H2O + heparan sulfate, free chain ⇌ H+ + sulfate + heparan sulfate, degradation product 1  (lysosome)
   Genes: GNS
   Evidence: PMID 3196333, 3689314, 3689315

3. heparan-N-sulfatase, lysosomal, EC 3.10.1.1
   H2O + heparan sulfate, degradation product 1 → H+ + sulfate + heparan sulfate, degradation product 2  (lysosome)
   Genes: SGSH
   Evidence: PMID 7493035, 8993162, 9405287

4. heparan-glucosaminide N-acetyltransferase, lysosomal, EC 2.3.1.78
   Acetyl-CoA [cytosol] + heparan sulfate, degradation product 2 [lysosome] → CoA [cytosol] + H+ [lysosome] + heparan sulfate, degradation product 3 [lysosome]
   Evidence: PMID 15591281, 8993162
   Note: The proton is located in the lysosome since it comes from oxidation of the NH3+ group in glucosamine. This reaction assumes that the other proton liberated from glucosamine reduces coa in the cytosol. NCD

5. alpha-N-acetylglucosaminidase, lysosomal, EC 3.2.1.50
   H2O + heparan sulfate, degradation product 3 → N-acetyl-D-glucosamine + heparan sulfate, degradation product 4  (lysosome)
   Genes: NAGLU
   Evidence: PMID 1783617, 8776591, 8993162

6. alpha-L-iduronidase, lysosomal, EC 3.2.1.76
   H2O + heparan sulfate, degradation product 4 → heparan sulfate, degradation product 5 + L-iduronate  (lysosome)
   Genes: IDUA
   Evidence: PMID 1946389, 2470345

7. N-acetylglucosamine-6-sulfatase, lysosomal, EC 3.1.6.14
   H2O + heparan sulfate, degradation product 5 ⇌ H+ + sulfate + heparan sulfate, degradation product 6  (lysosome)
   Genes: GNS
   Evidence: PMID 3196333, 3689314, 3689315

8. heparan-N-sulfatase, lysosomal, EC 3.10.1.1
   H2O + heparan sulfate, degradation product 6 → H+ + sulfate + heparan sulfate, degradation product 7  (lysosome)
   Genes: SGSH
   Evidence: PMID 7493035, 8993162, 9405287

9. heparan-glucosaminide N-acetyltransferase, lysosomal, EC 2.3.1.78
   Acetyl-CoA [cytosol] + heparan sulfate, degradation product 7 [lysosome] → CoA [cytosol] + H+ [lysosome] + heparan sulfate, degradation product 8 [lysosome]
   Evidence: PMID 15591281, 8993162
   Note: The proton is located in the lysosome since it comes from oxidation of the NH3+ group in glucosamine. This reaction assumes that the other proton liberated from glucosamine reduces coa in the cytosol. NCD

10. alpha-N-acetylglucosaminidase, lysosomal, EC 3.2.1.50
   H2O + heparan sulfate, degradation product 8 → N-acetyl-D-glucosamine + heparan sulfate, degradation product 9  (lysosome)
   Genes: NAGLU
   Evidence: PMID 1783617, 8776591, 8993162

11. beta-glucuronidase, lysosomal, EC 3.2.1.31
   H2O + heparan sulfate, degradation product 9 → D-glucuronate + heparan sulfate, degradation product 10  (lysosome)
   Genes: GUSB
   Evidence: PMID 3468507, 3924735, 3987656

12. N-acetylglucosamine-3-sulfatase, lysosomal, EC 3.1.6.15
   H2O + heparan sulfate, degradation product 10 ⇌ H+ + sulfate + heparan sulfate, degradation product 11  (lysosome)
   Evidence: PMID 7396957, 8993162

13. N-acetylglucosamine-6-sulfatase, lysosomal, EC 3.1.6.14
   H2O + heparan sulfate, degradation product 11 ⇌ H+ + sulfate + heparan sulfate, degradation product 12  (lysosome)
   Genes: GNS
   Evidence: PMID 3196333, 3689314, 3689315

14. heparan-N-sulfatase, lysosomal, EC 3.10.1.1
   H2O + heparan sulfate, degradation product 12 → H+ + sulfate + heparan sulfate, degradation product 13  (lysosome)
   Genes: SGSH
   Evidence: PMID 7493035, 8993162, 9405287

15. heparan-glucosaminide N-acetyltransferase, lysosomal, EC 2.3.1.78
   Acetyl-CoA [cytosol] + heparan sulfate, degradation product 13 [lysosome] → CoA [cytosol] + H+ [lysosome] + heparan sulfate, degradation product 14 [lysosome]
   Evidence: PMID 15591281, 8993162
   Note: The proton is located in the lysosome since it comes from oxidation of the NH3+ group in glucosamine. This reaction assumes that the other proton liberated from glucosamine reduces coa in the cytosol. NCD

16. alpha-N-acetylglucosaminidase, lysosomal, EC 3.2.1.50
   H2O + heparan sulfate, degradation product 14 → N-acetyl-D-glucosamine + heparan sulfate, degradation product 15  (lysosome)
   Genes: NAGLU
   Evidence: PMID 1783617, 8776591, 8993162

17. iduronate-2-sulfatase, lysosomal, EC 3.1.6.13
   H2O + heparan sulfate, degradation product 15 → H+ + sulfate + heparan sulfate, degradation product 16  (lysosome)
   Genes: (IDS) or (IDS)
   Evidence: PMID 2122463, 8244397, 8530090, 8993162

18. alpha-L-iduronidase, lysosomal, EC 3.2.1.76
   H2O + heparan sulfate, degradation product 16 → L-iduronate + heparan sulfate, degradation product 17  (lysosome)
   Genes: IDUA
   Evidence: PMID 1946389, 2470345

19. N-acetylglucosamine-3-sulfatase, lysosomal, EC 3.1.6.15
   H2O + heparan sulfate, degradation product 17 ⇌ H+ + sulfate + heparan sulfate, degradation product 18  (lysosome)
   Evidence: PMID 7396957, 8993162

20. heparan-N-sulfatase, lysosomal, EC 3.10.1.1
   H2O + heparan sulfate, degradation product 18 → H+ + sulfate + heparan sulfate, degradation product 19  (lysosome)
   Genes: SGSH
   Evidence: PMID 7493035, 8993162, 9405287

21. heparan-glucosaminide N-acetyltransferase, lysosomal, EC 2.3.1.78
   Acetyl-CoA [cytosol] + heparan sulfate, degradation product 19 [lysosome] → CoA [cytosol] + H+ [lysosome] + heparan sulfate, degradation product 20 [lysosome]
   Evidence: PMID 15591281, 8993162
   Note: The proton is located in the lysosome since it comes from oxidation of the NH3+ group in glucosamine. This reaction assumes that the other proton liberated from glucosamine reduces coa in the cytosol. NCD

22. alpha-N-acetylglucosaminidase, lysosomal, EC 3.2.1.50
   H2O + heparan sulfate, degradation product 20 → N-acetyl-D-glucosamine + IdoA2S-beta-1,4-GlcNAc(3S)-alpha-1,4-GlcA-beta-1,3-Gal-beta-1,3-Gal-beta-1,4-Xylose  (lysosome)
   Genes: NAGLU
   Evidence: PMID 1783617, 8776591, 8993162

23. iduronate-2-sulfatase, lysosomal, EC 3.1.6.13
   H2O + IdoA2S-beta-1,4-GlcNAc(3S)-alpha-1,4-GlcA-beta-1,3-Gal-beta-1,3-Gal-beta-1,4-Xylose → H+ + sulfate + IdoA-beta-1,4-GlcNAc(3S)-alpha-1,4-GlcA-beta-1,3-Gal-beta-1,3-Gal-beta-1,4-Xylose  (lysosome)
   Genes: (IDS) or (IDS)
   Evidence: PMID 2122463, 8244397, 8530090, 8993162

24. alpha-L-iduronidase, lysosomal, EC 3.2.1.76
   H2O + IdoA-beta-1,4-GlcNAc(3S)-alpha-1,4-GlcA-beta-1,3-Gal-beta-1,3-Gal-beta-1,4-Xylose → L-iduronate + GlcNAc(3S)-alpha-1,4-GlcA-beta-1,3-Gal-beta-1,3-Gal-beta-1,4-Xylose  (lysosome)
   Genes: IDUA
   Evidence: PMID 1946389, 2470345

25. N-acetylglucosamine-3-sulfatase, lysosomal, EC 3.1.6.15
   H2O + GlcNAc(3S)-alpha-1,4-GlcA-beta-1,3-Gal-beta-1,3-Gal-beta-1,4-Xylose ⇌ H+ + sulfate + GlcNAc-GlcA-(Gal)2-Xyl  (lysosome)
   Evidence: PMID 7396957, 8993162

26. alpha-N-acetylglucosaminidase, lysosomal, EC 3.2.1.50
   H2O + GlcNAc-GlcA-(Gal)2-Xyl → N-acetyl-D-glucosamine + GlcA-beta-1,3-Gal-beta-1,3-Gal-beta-1,4-Xylose  (lysosome)
   Genes: NAGLU
   Evidence: PMID 1783617, 8776591, 8993162

27. degradation of proteoglycan linkage region, lysosomal
   3 H2O + GlcA-beta-1,3-Gal-beta-1,3-Gal-beta-1,4-Xylose → 2 D-Galactose + D-glucuronate + aldehydo-D-xylose  (lysosome)
   Evidence: PMID 8993162

Subsystem: Heparan sulfate degradation